nrdR regulon
Bacillus subtilis 168, SubtiWiki

transcription repressor of the ribonucleotide reductase nrd operon

Regulator gene: negative regulator of transcription of ribonucleotide reductase nrd genes and operons
Function: control of ribonucleotide reductase expression
Locus: BSU_29000

Repressed targets (4):
Operon nrdI-nrdE-nrdF-ymaB
  - nrdI (BSU_17370), ribonucleoside-diphosphate reductase
  - nrdE (BSU_17380), ribonucleoside-diphosphate reductase (alpha subunit)
  - nrdF (BSU_17390), ribonucleoside-diphosphate reductase (beta subunit)
  - ymaB (BSU_17400), unknown
